Molybdopterin biosynthesis in Mycobacterium tuberculosis (strain ATCC 25618 / H37Rv)

Class: Cofactor biosynthesis

Member: GTP 3',8-cyclase 1, gene moaA1 (Rv3109), UniProt P9WJS3, EC 4.1.99.22
  GTP + AH2 + S-adenosyl-L-methionine = (8S)-3',8-cyclo-7,8-dihydroguanosine 5'-triphosphate + 5'-deoxyadenosine + L-methionine + A + H(+) [RHEA:49576]
  Cofactors: [4Fe-4S] cluster
  Function: Catalyzes the cyclization of GTP to (8S)-3',8-cyclo-7,8-dihydroguanosine 5'-triphosphate.
  Evidence for the pathway: by sequence model
Member: GTP 3',8-cyclase 2, gene moaA2 (Rv0869c), UniProt P9WJS1, EC 4.1.99.22
  GTP + AH2 + S-adenosyl-L-methionine = (8S)-3',8-cyclo-7,8-dihydroguanosine 5'-triphosphate + 5'-deoxyadenosine + L-methionine + A + H(+) [RHEA:49576]
  Cofactors: [4Fe-4S] cluster
  Function: Catalyzes the cyclization of GTP to (8S)-3',8-cyclo-7,8-dihydroguanosine 5'-triphosphate.
  Evidence for the pathway: by sequence model
Member: Cyclic pyranopterin monophosphate synthase 1, gene moaC1 (Rv3111), UniProt P9WJR9, EC 4.6.1.17
  (8S)-3',8-cyclo-7,8-dihydroguanosine 5'-triphosphate = cyclic pyranopterin phosphate + diphosphate [RHEA:49580]
  Evidence for the pathway: by sequence model
Member: Cyclic pyranopterin monophosphate synthase 2, gene moaC2 (Rv0864), UniProt P9WJR7, EC 4.6.1.17
  (8S)-3',8-cyclo-7,8-dihydroguanosine 5'-triphosphate = cyclic pyranopterin phosphate + diphosphate [RHEA:49580]
  Function: Catalyzes the conversion of (8S)-3',8-cyclo-7,8-dihydroguanosine 5'-triphosphate to cyclic pyranopterin monophosphate (cPMP).
  Evidence for the pathway: by sequence model
Member: Cyclic pyranopterin monophosphate synthase 3, gene moaC3 (Rv3324c), UniProt P9WJR5, EC 4.6.1.17
  (8S)-3',8-cyclo-7,8-dihydroguanosine 5'-triphosphate = cyclic pyranopterin phosphate + diphosphate [RHEA:49580]
  Function: Catalyzes the conversion of (8S)-3',8-cyclo-7,8-dihydroguanosine 5'-triphosphate to cyclic pyranopterin monophosphate (cPMP).
  Evidence for the pathway: by sequence model
Member: Molybdopterin synthase sulfur carrier subunit, gene moaD1 (Rv3112), UniProt L7N6B4
  Function: Involved in sulfur transfer in the conversion of molybdopterin precursor Z to molybdopterin (By similarity). Probably plays a role in host phagosome maturation arrest (PubMed:20844580).
  Evidence for the pathway: by sequence model
Member: Molybdopterin synthase catalytic subunit 1, gene moaE1 (Rv3119), UniProt P9WJR3, EC 2.8.1.12
  2 [molybdopterin-synthase sulfur-carrier protein]-C-terminal-Gly-aminoethanethioate + cyclic pyranopterin phosphate + H2O = molybdopterin + 2 [molybdopterin-synthase sulfur-carrier protein]-C-terminal Gly-Gly + 2 H(+) [RHEA:26333]
  Function: Converts molybdopterin precursor Z into molybdopterin. This requires the incorporation of two sulfur atoms into precursor Z to generate a dithiolene group. The sulfur is provided by MoaD (By similarity).
Member: Molybdopterin synthase catalytic subunit 2, gene moaE2 (Rv0866), UniProt P9WJR1, EC 2.8.1.12
  2 [molybdopterin-synthase sulfur-carrier protein]-C-terminal-Gly-aminoethanethioate + cyclic pyranopterin phosphate + H2O = molybdopterin + 2 [molybdopterin-synthase sulfur-carrier protein]-C-terminal Gly-Gly + 2 H(+) [RHEA:26333]
Member: Molybdopterin molybdenumtransferase 2, gene moaE2 (Rv0438c), UniProt P9WJQ5, EC 2.10.1.1
  adenylyl-molybdopterin + molybdate = Mo-molybdopterin + AMP + H(+) [RHEA:35047]
  Cofactors: Mg(2+)
  Function: Catalyzes the insertion of molybdate into adenylated molybdopterin with the concomitant release of AMP.
Member: Molybdopterin molybdenumtransferase 1, gene moeA1 (Rv0994), UniProt P9WJQ7, EC 2.10.1.1
  adenylyl-molybdopterin + molybdate = Mo-molybdopterin + AMP + H(+) [RHEA:35047]
  Cofactors: Mg(2+)
  Function: Catalyzes the insertion of molybdate into adenylated molybdopterin with the concomitant release of AMP.
